Regulon: L21_leader regulon
Species: Lactobacillus acidophilus NCFM
Database: RegPrecise 3
Biological process: Ribosome biogenesis
Regulator family: RF00559
Regulog: L21_leader - Lactobacillaceae
Regulator type: RNA regulatory element
Size: 2 genes in 1 operons
Method: comparative genomics reconstruction; positions are relative to the first gene's start codon

Regulated operons:
Operon rplU-rpmA
  Element: TCCACATCTGCAACC... at -95 (score 61.2)
  rplU (LBA1338): LSU ribosomal protein L21p
  rpmA (LBA1337): LSU ribosomal protein L27p
